MNXR176404: xyloglucan XLXG oligosaccharide beta-galactosidase

Reaction: beta-D-galactose (MNXM112) + XXXG xyloglucan oligosaccharide (MNXM5333) = XLXG xyloglucan oligosaccharide (MNXM9239) + H2O (WATER)
Mass and charge balanced.
Compounds:
- beta-D-galactose (MNXM112; chebi:27667), C6H12O6, charge 0, SMILES OC[C@H]1O[C@@H](O)[C@H](O)[C@@H](O)[C@H]1O
- XXXG xyloglucan oligosaccharide (MNXM5333; metacycM:CPD-13375), C39H66O33, charge 0, SMILES OC[C@H]1OC(O)[C@H](O)[C@@H](O)[C@@H]1O[C@@H]1O[C@H](CO[C@H]2OC[C@@H](O)[C@H](O)[C@H]2O)[C@@H](O[C@@H]2O[C@H](CO[C@H]3OC[C@@H](O)[C@H](O)[C@H]3O)[C@@H](O[C@@H]3O[C@H](CO[C@H]4OC[C@@H](O)[C@H](O)[C@H]4O)[C@@H](O)[C@H](O)[C@H]3O)[C@H](O)[C@H]2O)[C@H](O)[C@H]1O
- XLXG xyloglucan oligosaccharide (MNXM9239; metacycM:CPD-13377), C45H76O38, charge 0, SMILES OC[C@H]1O[C@@H](O[C@H]2[C@@H](OC[C@H]3O[C@@H](O[C@H]4[C@H](O)[C@@H](O)[C@H](O[C@H]5[C@H](O)[C@@H](O)C(O)O[C@@H]5CO)O[C@@H]4CO[C@H]4OC[C@@H](O)[C@H](O)[C@H]4O)[C@H](O)[C@@H](O)[C@@H]3O[C@@H]3O[C@H](CO[C@H]4OC[C@@H](O)[C@H](O)[C@H]4O)[C@@H](O)[C@H](O)[C@H]3O)OC[C@@H](O)[C@@H]2O)[C@H](O)[C@@H](O)[C@H]1O
- H2O (WATER; mnx:WATER), H2O, charge 0, SMILES [H]O[H]
EC numbers: 3.2.1.23 (beta-galactosidase)

The same reaction in each source database:
- ModelSEED rxn22868 (xyloglucan XLXG oligosaccharide beta-galactosidase; RXN-12399.c): H2O + XLXG xyloglucan oligosaccharide = beta D-Galactose + XXXG xyloglucan oligosaccharide
